foxd3 (ZFIN:ZDB-GENE-980526-143)
GO-CAM causal activity model. Organism: Danio rerio.

Annotated activities:
- foxd3 has DNA-binding transcription factor activity [direct assay: PMID 16386728]
- foxd3 acts causally upstream of or within neural crest cell migration [mutant phenotype: PMID 16499899]
- foxd3 acts causally upstream of or within negative regulation of gene expression [genetic interaction: PMID 19527705]
- foxd3 acts causally upstream of or within sympathetic nervous system development [mutant phenotype: PMID 16499899]
- foxd3 acts causally upstream of or within response to thyroid hormone [direct assay: PMID 27832141]
- foxd3 acts causally upstream of or within enteric nervous system development [mutant phenotype: PMID 16499899]
- foxd3 acts causally upstream of or within melanocyte differentiation [genetic interaction: PMID 18068699]
- foxd3 acts causally upstream of or within negative regulation of DNA-templated transcription [direct assay: PMID 19527705]
- foxd3 acts causally upstream of or within pigment cell differentiation [genetic interaction: PMID 19439494]
- foxd3 acts causally upstream of or within iridophore differentiation [mutant phenotype: PMID 16364284]
- foxd3 acts causally upstream of or within peripheral nervous system development [mutant phenotype: PMID 16364284]
- foxd3 acts causally upstream of or within lateral line nerve glial cell development [mutant phenotype: PMID 16364284]
- foxd3 acts causally upstream of or within neural crest cell development [mutant phenotype: PMID 23228892]
- foxd3 acts causally upstream of or within cartilage development involved in endochondral bone morphogenesis [mutant phenotype: PMID 21931719]
- foxd3 acts causally upstream of or within cartilage development [mutant phenotype: PMID 16364284]
- foxd3 acts causally upstream of or within transcription by RNA polymerase II [direct assay: PMID 16386728]
- foxd3 has sequence-specific DNA binding [direct assay: PMID 16386728]